Pathway figure: When pathways collide: collaboration and connivance among signaling proteins in development
Paper: When pathways collide: collaboration and connivance among signaling proteins in development. Helen McNeill, et al. Nat Rev Mol Cell Biol. ;11(6):404-413. PMC4489880, F2
Possible Homo sapiens genes, matched automatically to the figure's text: RYK, SRC, RHOA

Caption: A large number of non-canonical Wnt/PCP signaling pathways have been described. Outlined is a vastly simplified schema highlighting some of the key players. (a) Frizzled-PCP pathway is enriched asymmetrically at cell boundaries. In Drosophila wings Frizzled (Fz), Dishevelled (Dvl) and Diego accumulate at the distal edge of each cells, and Van Gogh (Vang) and Prickle (Pk) accumulate on the proximal side of each cells. These complexes may be bridged by Flamingo-Flamingo (Fmi-Fmi) interactions across cells, as well as interactions between Fmi and Vang and Fmi and Fz and Fz and Vang. In addition there are mutually repressive interactions within the cell between distal and proximal complexes. Genetically RhoA has been placed downstream of the Frizzled-PCP complex. (b) Wnt5a functions primarily as a non-canonical Wnt ligand, acting through the tyrosine kinases Ror or Ryk. Activation of JNK, increases in intracellular calcium, leading to activation of NFAT and inhibition of canonical signaling are some of the alterations seen upon Wnt5a stimulation. (c) Non-canonical Wnts also may function through a subset of Frizzled that bias towards PCP signaling, such as Frizzled7. (d) Dachsous binding to Fat pathway regulates PCP, possibly via recruitment of Casein Kinase I (CKIε), which has been shown in different situations to inhibit or stimulate (not shown) PCP signaling. Fat also recruits the transcriptional co-repressor Atrophin, which suppresses transcription of the PCP effector gene four-jointed (Fj). (e) The atypical tyrosine kinase Ryk is another alternate Wnt receptor, which has been shown to function via Src in axon guidance.
